# rhomboid protease GluP
KEGG ortholog K19225
Symbol: gluP
EC: 3.4.21.105

## Functional classification
  KEGG Orthology (KO) > Brite Hierarchies > Protein families: metabolism > Peptidases and inhibitors
  Enzymes > 3. Hydrolases > 3.4  Acting on peptide bonds (peptidases) > 3.4.21  Serine endopeptidases > 3.4.21.105  rhomboid protease
  Peptidases and inhibitors > Serine peptidases > Family S54: Rhomboid family

## Genes in model organisms
  Bacillus subtilis subsp. subtilis 168: glpG

## Cross-references
  COG: COG0705

## References
  Urban S and Wolfe MS. Reconstitution of intramembrane proteolysis in vitro reveals that pure rhomboid is sufficient for catalysis and specificity. Proc Natl Acad Sci U S A 102:1883-8 (2005) PMID:15684070
  Mesak LR et al. Expression of a novel gene, gluP, is essential for normal Bacillus subtilis cell division and contributes to glucose export. BMC Microbiol 4:13 (2004) PMID:15050034
